Pathway figure: SRI-21979 alters the expression of transcripts involved in cAMP signaling and apoptosis
Paper: Novel dopamine receptor 3 antagonists inhibit the growth of primary and temozolomide resistant glioblastoma cells. Sarah E. Williford, et al. PLoS One. 2021;16(5):e0250649. PMC8096095, F5
Text mining of the figure suggests these Homo sapiens genes: TNF, ABCC4, ADCY3, ADORA1, FAS, GNAS, GNA12, DAXX, FADD, RP1, CALM1, CALM3, CTSB, CTSL, TRAF2, PRKACA, ATM, BCL2L1, BCL2, CASP10, VAV2, ARAP3, MAP2K2, CASP3, CASP7, CASP2, RAC1, ENDOG, RHOA, MAPK3, CREB3, SOX9, PAK1, RHO, BAD, AMH, LMNA, TP53, BAX, HRK

Caption: Pathway analysis of transcripts upregulated in cAMP signaling (A) and apoptosis (B), following treatment with SRI021979. Light red genes are a fold change >1, while blue indicates a fold change of <1. Dark red genes are those with a fold change >5. Transcripts shown in white, do not display any change between control and treatment groups.
